Zfhx4 (MGI:MGI:2137668)
GO-CAM causal activity model. Organism: Mus musculus.

Other statements:
- Zfhx4 (located in nucleus) [PMID 24440720]